Glucose-6-phosphate isomerase (gene PGI, UniProt Q4L4X8, HMDBP13113); also called GPI, Phosphoglucose isomerase, Phosphohexose isomerase, PGI, PHI

Organism: Staphylococcus haemolyticus JCSC1435
EC: 5.3.1.9
Domains: PGI (PF00342)

Reactions
Glucose 6-phosphate = Fructose 6-phosphate (experimental data)
Glucose 6-phosphate = beta-D-Glucose 6-phosphate (experimental data; R02739)
Glucose 6-phosphate = Beta-D-Fructose 6-phosphate (experimental data; R02740)
beta-D-Glucose 6-phosphate = Beta-D-Fructose 6-phosphate (experimental data; R03321)

Pathways
Amino sugar and nucleotide sugar metabolism (map00520); Biosynthesis of secondary metabolites (map01110); Carbon metabolism (map01200); glycolysis; Glycolysis / Gluconeogenesis (map00010); Microbial metabolism in diverse environments (map01120); Pentose phosphate pathway (map00030); Starch and sucrose metabolism (map00500)

Gene Ontology
Biological process: gluconeogenesis; glycolysis
Cellular component: cytoplasm
Molecular function: glucose-6-phosphate isomerase activity

References
PMID 16237012